Pathway figure: Tipping the balance: intricate roles of the complement system in disease and therapy
Paper: Tipping the balance: intricate roles of the complement system in disease and therapy. Richard B. Pouw, et al. Semin Immunopathol. 2021;43(6):757-771. PMC8547127, F1
Possible Homo sapiens genes, matched automatically to the figure's text: CSMD1, SEZ6, FH, CR1, CD55, C3, F12, C5AR2, MASP1, C2, C4A, C4B, C7, C6, C9, C1R, C1S, CD59

Caption: Schematic overview of the complement system. The complement cascade is initiated either via the fluid-phase formation of C3(H2O) (alternative pathway; AP) or through pattern recognition on a surface by either lectins (mannan-binding lectin; MBL, ficolins; Fcn, or collectins; CL) complexed with MASP-1 and MASP-2 (lectin pathway) or C1q complexed with C1r and C1s (classical pathway). All pathways lead to the formation of C3 convertases (C3bBb or C4b2b), which further cleave the central protein of the cascade, complement C3, into the small anaphylatoxin C3a and the larger fragment C3b. Deposition of the opsonins C4b and C3b on targeted surfaces mediates signaling through complement receptors (CR) on immune cells, induces cell activation, and facilitates phagocytosis. In parallel, C3b deposition perpetuates the cascade by forming new C3 convertases via the AP, also referred to as the amplification loop. This positive feedback loop leads to more C3b deposition that, at a sufficient density, turns C3 convertases into C5 convertases, which cleave C5 into the small anaphylatoxin C5a and the larger C5b. C5b is a nucleus for the formation of the membrane attack complex (MAC, C5b-9), via subsequent binding of C6, C7, C8, and multiple C9, forming the lytic pore. C5a and C3a induce chemotaxis and inflammatory responses via their C5a and C3a receptors (C5aR1/C5aR2 and C3aR, respectively) but are quickly degraded in plasma to their less potent forms C5a-desArg and C3a-desArg, respectively. The cascade is regulated at various steps, here indicated in red. FH and FHL-1 control the alternative pathway, whereas MAPs and C1-INH control the initiation of the lectin or classical pathway, with the latter acting on both. On the host surface, several additional regulators act on the formation of C3 convertases, as well as acting as co-factors for the degradation of the opsonins by FI. The extent of cleavage by FI depends on its co-factor: (1) C3(H2O) to iC3(H2O) requires FH/FHL-1; (2) C3b to iC3b occurs in the presence of FH, FHL-1, CD46 (or membrane cofactor protein; MCP), CR1 and the more recently described Sez6 protein family and CSMD1; (3) iC3b is further degraded to C3dg in the presence of CD46, CR1, Sez6, and CSMD1; (4) C4b is degraded to iC4b; and (5) subsequently C4d in the presence of C4BP, CR1, CD46, and CSMD1. While the remaining fragments can no longer perpetuate the complement cascade, they are still ligands for CRs. The decay of the convertases is accelerated by CD55 (or decay accelerating factor; DAF), CR1, CSMD1, FH/FHL-1, and Sez6 (C3b-based convertases only), and C4BP (C4b-based convertases only). The formation of the lytic ring by C9 is inhibited by CD59. New regulatory steps continue to be uncovered, including FHRs that might regulate FH/FHL-1, thereby preventing complement inhibition, whereas FHR-5 might add a new class of regulators to the system, acting specifically on C5 convertases. The extent of properdin stabilizing the C3b-based convertases remains topic of debate, possibly acting as a pattern recognition molecule for the alternative pathway or even comprising its own pathway in parallel to the three traditional ones. The role of MASP-3, a splice variant of the LP zymogen MASP-1, has only recently been appreciated, essentially enabling the maturation of pro-FD into FD
